MNXR186460: reaction in the MetaNetX namespace

Reaction: (Z)-glucobrassicin (MNXM1370102) + Reduced flavin (MNXM728242) + O2 (MNXM735438) = 1-hydroxyglucobrassicin (MNXM164039) + Flavin (MNXM729101) + H2O (WATER)
Not balanced or not checked.
Compounds:
- (Z)-glucobrassicin (MNXM1370102; chebi:187898), C16H19N2O9S2, charge -1, SMILES O=S(=O)([O-])O/N=C(/CC1=CNC2=CC=CC=C12)S[C@@H]1O[C@H](CO)[C@@H](O)[C@H](O)[C@H]1O
- Reduced flavin (MNXM728242; seedM:cpd21035), C12H11N4O2*, charge 0, SMILES [*]N1C2=CC(C)=C(C)C=C2NC2C(=O)NC(=O)N=C21
- O2 (MNXM735438; chebi:15379), O2, charge 0, SMILES O=O
- 1-hydroxyglucobrassicin (MNXM164039; metacycM:CPD-19470), C16H19N2O10S2, charge -1, SMILES O=S(=O)([O-])O/N=C(/CC1=CN(O)C2=C1C=CC=C2)S[C@@H]1O[C@H](CO)[C@@H](O)[C@H](O)[C@H]1O
- Flavin (MNXM729101; seedM:cpd11630), C12H9N4O2*, charge 0, SMILES [*]N1C2=CC(C)=C(C)C=C2N=C2C(=O)NC(=O)N=C21
- H2O (WATER; mnx:WATER), H2O, charge 0, SMILES [H]O[H]

The same reaction in each source database:
- ModelSEED rxn45715: O2 + Glucobrassicin + Reduced flavin = H2O + H+ + Flavin + 1-hydroxyglucobrassicin
